Olfr45 (MGI:MGI:1333826)
Organism: Mus musculus
Type: Gene Ontology causal activity model

Annotated activities:
- Or13a17 acts causally upstream of or within G protein-coupled receptor signaling pathway [sequence alignment: PMID 14611657]
- Or13a17 acts causally upstream of or within sensory perception of smell [sequence alignment: PMID 14611657]
- Or13a17 has olfactory receptor activity [sequence alignment: PMID 14611657]
Other statements:
- Or13a17 (located in membrane) [sequence alignment: PMID 14611657]